transcription factor SPT/ALC
KEGG ortholog K28361
Symbol: SPT, ALC

## Pathways
  Plant hormone signal transduction (map04075)

## Genes in model organisms
  Arabidopsis thaliana (thale cress): SPT, ALC
  Oryza sativa japonica (Japanese rice): 4340229, 9269153
